Rad17-RFC complex bound to DNA (Rad17-RFC complex bound to DNA [nucleoplasm])
Signalling relations curated in SPIKE. Organism: Homo sapiens.
Generated from Reactome Rad17_RFC_complex_bound_to_DNA__nucleoplasm_1

Complex with members: RPA